SMG1 (SMG1 nonsense mediated mRNA decay associated PI3K related kinase)
Homo sapiens, PhosphoSitePlus kinase-substrate dataset

Notation: residue and position, then seven residues on each side, with modifiable residues in lower case

Substrates (2):
- UPF1 (UPF1 RNA helicase and ATPase): T28 AELLGADtQGsEFEF (in vivo and in vitro); S1089 GLsQPELsQDSYLGD (in vivo and in vitro); S1127 HGGVTGLsQy_____ (in vitro); S1107 sQIDVALsQDstyQG (in vivo and in vitro); S1084 QMSQPGLsQPELsQD (in vitro)
- TP53 (tumor protein p53): S15 PsVEPPLsQEtFsDL in P53_TAD (in vivo)
